Equation: uridine(2552) in 23S rRNA + S-adenosyl-L-methionine = 2'-O-methyluridine(2552) in 23S rRNA + S-adenosyl-L-homocysteine + H(+)
Left side:
- uridine(2552) in 23S rRNA: GENERIC:10202; reactive part UMP residue (CHEBI:65315, position 2552)
- S-adenosyl-L-methionine [S-adenosyl-L-methionine zwitterion]: CHEBI:59789; formula C15H23N6O5S, charge 1; SMILES C[S+](CC[C@H]([NH3+])C(=O)[O-])C[C@H]1O[C@@H](n2cnc3c(N)ncnc32)[C@H](O)[C@@H]1O
Right side:
- 2'-O-methyluridine(2552) in 23S rRNA: GENERIC:10203; reactive part 2'-O-methyluridine 5'-phosphate residue (CHEBI:74478, position 2552)
- S-adenosyl-L-homocysteine [S-adenosyl-L-homocysteine zwitterion]: CHEBI:57856; formula C14H20N6O5S, charge 0; SMILES Nc1ncnc2c1ncn2[C@@H]1O[C@H](CSCC[C@H]([NH3+])C(=O)[O-])[C@@H](O)[C@H]1O
- H(+) [hydron]: CHEBI:15378; formula H, charge 1; SMILES [H+]
Reaction SMILES (left to right): *O[C@H]1[C@@H](O)[C@H](N2C=CC(=O)NC2=O)O[C@@H]1COP(*)(=O)[O-].C[S+](CC[C@H]([NH3+])C(=O)[O-])C[C@H]1O[C@@H](N2C=NC3=C2N=CN=C3N)[C@H](O)[C@@H]1O>>*O[C@H]1[C@@H](OC)[C@H](N2C=CC(=O)NC2=O)O[C@@H]1COP(*)(=O)[O-].NC1=NC=NC2=C1N=CN2[C@@H]1O[C@H](CSCC[C@H]([NH3+])C(=O)[O-])[C@@H](O)[C@H]1O.[H+]
Status: approved, chemically balanced.
Specific form of: a uridine in rRNA + S-adenosyl-L-methionine = a 2'-O-methyluridine in rRNA + S-adenosyl-L-homocysteine + H(+) (RHEA:54152)

- Methanococcus aeolicus (strain ATCC BAA-1280 / DSM 17508 / OCM 812 / Nankai-3): rlmE (A6UUK5; by sequence model)
- Methanococcus maripaludis (strain C5 / ATCC BAA-1333): rlmE (A4FYM2; by sequence model)
- Methanococcus maripaludis (strain C6 / ATCC BAA-1332): rlmE (A9A6B9; by sequence model)
- Methanococcus maripaludis (strain C7 / ATCC BAA-1331): rlmE (A6VJR0; by sequence model)
- Methanococcus maripaludis (strain DSM 14266 / JCM 13030 / NBRC 101832 / S2 / LL): rlmE (Q6LZL8; by sequence model)
- Methanococcus vannielii (strain ATCC 35089 / DSM 1224 / JCM 13029 / OCM 148 / SB): rlmE (A6USA0; by sequence model)
- Methanocorpusculum labreanum (strain ATCC 43576 / DSM 4855 / Z): rlmE (A2SSW7; by sequence model)
- Methanoculleus marisnigri (strain ATCC 35101 / DSM 1498 / JR1): rlmE (A3CVJ3; by sequence model)
- Methanoregula boonei (strain DSM 21154 / JCM 14090 / 6A8): rlmE (A7I848; by sequence model)
- Methanosarcina acetivorans (strain ATCC 35395 / DSM 2834 / JCM 12185 / C2A): rlmE (Q8TR92; by sequence model)
- Methanosarcina barkeri (strain Fusaro / DSM 804): rlmE (Q466Q1; by sequence model)
- Methanosarcina mazei (strain ATCC BAA-159 / DSM 3647 / Goe1 / Go1 / JCM 11833 / OCM 88) (Methanosarcina frisia): rlmE (Q8PUP4; by sequence model)
- Methanosphaera stadtmanae (strain ATCC 43021 / DSM 3091 / JCM 11832 / MCB-3): rlmE (Q2NHD6; by sequence model)
- Methanosphaerula palustris (strain ATCC BAA-1556 / DSM 19958 / E1-9c): rlmE (B8GG79; by sequence model)
- Methanospirillum hungatei JF-1 (strain ATCC 27890 / DSM 864 / NBRC 100397 / JF-1): rlmE (Q2FNX6; by sequence model)
- Methanothermobacter thermautotrophicus (strain ATCC 29096 / DSM 1053 / JCM 10044 / NBRC 100330 / Delta H) (Methanobacterium thermoautotrophicum): rlmE (O27801; by sequence model)
- Methanothrix thermoacetophila (strain DSM 6194 / JCM 14653 / NBRC 101360 / PT) (Methanosaeta thermophila): rlmE (A0B8A1; by sequence model)
- Methylibium petroleiphilum (strain ATCC BAA-1232 / LMG 22953 / PM1): rlmE (A2SF90; by sequence model)
- Methylobacillus flagellatus (strain ATCC 51484 / DSM 6875 / VKM B-1610 / KT): rlmE (Q1H387; by sequence model)
- Methylococcus capsulatus (strain ATCC 33009 / NCIMB 11132 / Bath): rlmE (Q607B2; by sequence model)
- Myxococcus xanthus (strain DK1622): rlmE (Q1D841; by sequence model)
- Natronomonas pharaonis (strain ATCC 35678 / DSM 2160 / CIP 103997 / JCM 8858 / NBRC 14720 / NCIMB 2260 / Gabara) (Halobacterium pharaonis): rlmE (Q3IT24; by sequence model)
- Neisseria gonorrhoeae (strain ATCC 700825 / FA 1090): rlmE (Q5F9L0; by sequence model)
- Neisseria gonorrhoeae (strain NCCP11945): rlmE (B4RK82; by sequence model)
- Neisseria meningitidis serogroup A / serotype 4A (strain DSM 15465 / Z2491): rlmE (Q9JQX5; by sequence model)
- Neisseria meningitidis serogroup B (strain ATCC BAA-335 / MC58): rlmE (Q7DDL2; by sequence model)
- Neisseria meningitidis serogroup C (strain 053442): rlmE (A9M3N1; by sequence model)
- Neisseria meningitidis serogroup C / serotype 2a (strain ATCC 700532 / DSM 15464 / FAM18): rlmE (A1KT57; by sequence model)
- Nitratidesulfovibrio vulgaris (strain ATCC 29579 / DSM 644 / CCUG 34227 / NCIMB 8303 / VKM B-1760 / Hildenborough) (Desulfovibrio vulgaris): rlmE (Q729T9; by sequence model)
- Nitratidesulfovibrio vulgaris (strain DP4) (Desulfovibrio vulgaris): rlmE (A1VC40; by sequence model)
- Nitratidesulfovibrio vulgaris (strain DSM 19637 / Miyazaki F) (Desulfovibrio vulgaris): rlmE (B8DNJ4; by sequence model)
- Nitrobacter hamburgensis (strain DSM 10229 / NCIMB 13809 / X14): rlmE (Q1QKB6; by sequence model)
- Nitrobacter winogradskyi (strain ATCC 25391 / DSM 10237 / CIP 104748 / NCIMB 11846 / Nb-255): rlmE (Q3SQN7; by sequence model)
- Nitrosococcus oceani (strain ATCC 19707 / BCRC 17464 / JCM 30415 / NCIMB 11848 / C-107): rlmE (Q3J823; by sequence model)
- Nitrosomonas europaea (strain ATCC 19718 / CIP 103999 / KCTC 2705 / NBRC 14298): rlmE (Q820A2; by sequence model)
- Nitrosomonas eutropha (strain DSM 101675 / C91 / Nm57): rlmE (Q0AHC6; by sequence model)
- Nitrosopumilus maritimus (strain SCM1): rlmE (A9A3M9; by sequence model)
- Nitrosospira multiformis (strain ATCC 25196 / NCIMB 11849 / C 71): rlmE (Q2YBT1; by sequence model)
- Novosphingobium aromaticivorans (strain ATCC 700278 / DSM 12444 / CCUG 56034 / CIP 105152 / NBRC 16084 / F199): rlmE (Q2GB53; by sequence model)
- Oleidesulfovibrio alaskensis (strain ATCC BAA-1058 / DSM 17464 / G20) (Desulfovibrio alaskensis): rlmE (Q30YX3; by sequence model)
- Paraburkholderia phymatum (strain DSM 17167 / CIP 108236 / LMG 21445 / STM815) (Burkholderia phymatum): rlmE (B2JFN9; by sequence model)
- Paraburkholderia phytofirmans (strain DSM 17436 / LMG 22146 / PsJN) (Burkholderia phytofirmans): rlmE (B2SZR9; by sequence model)
- Paraburkholderia xenovorans (strain LB400): rlmE (Q13W47; by sequence model)
- Paracidovorax citrulli (strain AAC00-1) (Acidovorax citrulli): rlmE (A1TQF0; by sequence model)
- Paracoccus denitrificans (strain Pd 1222): rlmE (A1B962; by sequence model)
- Paramagnetospirillum magneticum (strain ATCC 700264 / AMB-1) (Magnetospirillum magneticum): rlmE (Q2W0P2; by sequence model)
- Parvibaculum lavamentivorans (strain DS-1 / DSM 13023 / NCIMB 13966): rlmE (A7HSA5; by sequence model)
- Pasteurella multocida (strain Pm70): rlmE (Q9CNJ3; by sequence model)
- Pectobacterium atrosepticum (strain SCRI 1043 / ATCC BAA-672) (Erwinia carotovora subsp. atroseptica): rlmE (Q6D9B9; by sequence model)
- Pectobacterium carotovorum subsp. carotovorum (strain PC1): rlmE (C6DKI3; by sequence model)
- Pelagibacter ubique (strain HTCC1062): rlmE (Q4FMX1; by sequence model)
- Photobacterium profundum (strain SS9): rlmE (Q6LUJ9; by sequence model)
- Photorhabdus laumondii subsp. laumondii (strain DSM 15139 / CIP 105565 / TT01) (Photorhabdus luminescens subsp. laumondii): rlmE (Q7MYY0; by sequence model)
- Picrophilus torridus (strain ATCC 700027 / DSM 9790 / JCM 10055 / NBRC 100828 / KAW 2/3): rlmE (Q6L1E2; by sequence model)
- Polaromonas naphthalenivorans (strain CJ2): rlmE (A1VQI6; by sequence model)
- Polaromonas sp. (strain JS666 / ATCC BAA-500): rlmE (Q129M4; by sequence model)
- Polynucleobacter asymbioticus (strain DSM 18221 / CIP 109841 / QLW-P1DMWA-1) (Polynucleobacter necessarius subsp. asymbioticus): rlmE (A4SXL6; by sequence model)
- Proteus mirabilis (strain HI4320): rlmE (B4F2B2; by sequence model)
- Pseudoalteromonas atlantica (strain T6c / ATCC BAA-1087): rlmE (Q15VJ6; by sequence model)
- Pseudoalteromonas translucida (strain TAC 125): rlmE (Q3IE64; by sequence model)
- Pseudomonas aeruginosa (strain ATCC 15692 / DSM 22644 / CIP 104116 / JCM 14847 / LMG 12228 / 1C / PRS 101 / PAO1): rlmE (P95454; by sequence model)
- Pseudomonas aeruginosa (strain LESB58): rlmE (B7V1G4; by sequence model)
- Pseudomonas aeruginosa (strain UCBPP-PA14): rlmE (Q02FS0; by sequence model)
- Pseudomonas entomophila (strain DSM 28517 / CCUG 61470 / CECT 7985 / L48): rlmE (Q1IF51; by sequence model)
- Pseudomonas fluorescens (strain ATCC BAA-477 / NRRL B-23932 / Pf-5): rlmE (Q4KIG3; by sequence model)
- Pseudomonas fluorescens (strain Pf0-1): rlmE (Q3KI92; by sequence model)
- Pseudomonas fluorescens (strain SBW25): rlmE (C3K267; by sequence model)
- Pseudomonas paraeruginosa (strain DSM 24068 / PA7) (Pseudomonas aeruginosa (strain PA7)): rlmE (A6VCK9; by sequence model)
- Pseudomonas putida (strain ATCC 47054 / DSM 6125 / CFBP 8728 / NCIMB 11950 / KT2440): rlmE (Q88DV0; by sequence model)
- Pseudomonas putida (strain ATCC 700007 / DSM 6899 / JCM 31910 / BCRC 17059 / LMG 24140 / F1): rlmE (A5W995; by sequence model)
- Pseudomonas putida (strain GB-1): rlmE (B0KHY6; by sequence model)
- Pseudomonas putida (strain W619): rlmE (B1J262; by sequence model)
- Pseudomonas savastanoi pv. phaseolicola (strain 1448A / Race 6) (Pseudomonas syringae pv. phaseolicola (strain 1448A / Race 6)): rlmE (Q48E69; by sequence model)
- Pseudomonas syringae pv. syringae (strain B728a): rlmE (Q4ZNQ4; by sequence model)
- Pseudomonas syringae pv. tomato (strain ATCC BAA-871 / DC3000): rlmE (Q87WP7; by sequence model)
- Psychrobacter arcticus (strain DSM 17307 / VKM B-2377 / 273-4): rlmE (Q4FQX1; by sequence model)
- Psychrobacter cryohalolentis (strain ATCC BAA-1226 / DSM 17306 / VKM B-2378 / K5): rlmE (Q1Q955; by sequence model)
- Psychrobacter sp. (strain PRwf-1): rlmE (A5WCU8; by sequence model)
- Psychromonas ingrahamii (strain DSM 17664 / CCUG 51855 / 37): rlmE (A1ST38; by sequence model)
- Ralstonia nicotianae (strain ATCC BAA-1114 / GMI1000) (Ralstonia solanacearum): rlmE (Q8XZ79; by sequence model)
- Ralstonia pickettii (strain 12J): rlmE (B2UGQ0; by sequence model)
- Rhizobium etli (strain ATCC 51251 / DSM 11541 / JCM 21823 / NBRC 15573 / CFN 42): rlmE (Q2KC36; by sequence model)
- Rhizobium etli (strain CIAT 652): rlmE (B3PQL4; by sequence model)
- Rhizobium johnstonii (strain DSM 114642 / LMG 32736 / 3841) (Rhizobium leguminosarum bv. viciae): rlmE (Q1ML15; by sequence model)
- Rhizobium leguminosarum bv. trifolii (strain WSM2304): rlmE (B5ZR94; by sequence model)
- Rhizobium meliloti (strain 1021) (Ensifer meliloti) (Sinorhizobium meliloti): rlmE (Q92RT9; by sequence model)
- Rhizobium rhizogenes (strain K84 / ATCC BAA-868) (Agrobacterium radiobacter): rlmE (B9J9U0; by sequence model)
- Rhizorhabdus wittichii (strain DSM 6014 / CCUG 31198 / JCM 15750 / NBRC 105917 / EY 4224 / RW1) (Sphingomonas wittichii): rlmE (A5VFI9; by sequence model)
- Rhodopseudomonas palustris (strain ATCC BAA-98 / CGA009): rlmE (Q6N7Q9; by sequence model)
- Rhodopseudomonas palustris (strain BisA53): rlmE (Q07LH9; by sequence model)
- Rhodopseudomonas palustris (strain BisB18): rlmE (Q212R3; by sequence model)
- Rhodopseudomonas palustris (strain BisB5): rlmE (Q138J5; by sequence model)
- Rhodopseudomonas palustris (strain HaA2): rlmE (Q2IV68; by sequence model)
- Rhodopseudomonas palustris (strain TIE-1): rlmE (B3QFD2; by sequence model)
- Rhodospirillum rubrum (strain ATCC 11170 / ATH 1.1.1 / DSM 467 / LMG 4362 / NCIMB 8255 / S1): rlmE (Q2RXU5; by sequence model)
- Rickettsia africae (strain ESF-5): rlmE (C3PMK3; by sequence model)
- Rickettsia akari (strain Hartford): rlmE (A8GMD3; by sequence model)
- Rickettsia bellii (strain OSU 85-389): rlmE (A8GV60; by sequence model)
- Rickettsia bellii (strain RML369-C): rlmE (Q1RHG3; by sequence model)
- Rickettsia canadensis (strain McKiel): rlmE (A8EXN1; by sequence model)
- Rickettsia conorii (strain ATCC VR-613 / Malish 7): rlmE (Q92J64; by sequence model)
- Rickettsia felis (strain ATCC VR-1525 / URRWXCal2) (Rickettsia azadi): rlmE (Q4UKG2; by sequence model)
- Rickettsia peacockii (strain Rustic): rlmE (C4K0Q4; by sequence model)
- Rickettsia prowazekii (strain Madrid E): rlmE (Q9ZE00; by sequence model)
- Rickettsia rickettsii (strain Iowa): rlmE (B0BWD8; by sequence model)
- Rickettsia rickettsii (strain Sheila Smith): rlmE (A8GQZ0; by sequence model)
- Rickettsia typhi (strain ATCC VR-144 / Wilmington): rlmE (Q68XK5; by sequence model)
- Roseobacter denitrificans (strain ATCC 33942 / OCh 114) (Erythrobacter sp. (strain OCh 114)) (Roseobacter denitrificans): rlmE (Q164M8; by sequence model)
- Ruegeria pomeroyi (strain ATCC 700808 / DSM 15171 / DSS-3) (Silicibacter pomeroyi): rlmE (Q5LSB0; by sequence model)
- Ruegeria sp. (strain TM1040) (Silicibacter sp.): rlmE (Q1GHF1; by sequence model)
- Ruthia magnifica subsp. Calyptogena magnifica: rlmE (A1AW32; by sequence model)
- Saccharophagus degradans (strain 2-40 / ATCC 43961 / DSM 17024): rlmE (Q21H48; by sequence model)
- Salmonella agona (strain SL483): rlmE (B5F6U7; by sequence model)
- Salmonella arizonae (strain ATCC BAA-731 / CDC346-86 / RSK2980): rlmE (A9MP28; by sequence model)
- Salmonella choleraesuis (strain SC-B67): rlmE (Q57JH1; by sequence model)
- Salmonella dublin (strain CT_02021853): rlmE (B5FI23; by sequence model)
- Salmonella enteritidis PT4 (strain P125109): rlmE (B5R0H0; by sequence model)
- Salmonella gallinarum (strain 287/91 / NCTC 13346): rlmE (B5REP5; by sequence model)
- Salmonella heidelberg (strain SL476): rlmE (B4TJ16; by sequence model)
- Salmonella newport (strain SL254): rlmE (B4T708; by sequence model)
- Salmonella paratyphi A (strain AKU_12601): rlmE (B5BGK3; by sequence model)
- Salmonella paratyphi A (strain ATCC 9150 / SARB42): rlmE (Q5PLC1; by sequence model)
- Salmonella paratyphi B (strain ATCC BAA-1250 / SPB7): rlmE (A9N744; by sequence model)
- Salmonella paratyphi C (strain RKS4594): rlmE (C0PZ62; by sequence model)
- Salmonella schwarzengrund (strain CVM19633): rlmE (B4TWE7; by sequence model)
- Salmonella typhi: rlmE (Q8Z3H3; by sequence model)
- Salmonella typhimurium (strain LT2 / SGSC1412 / ATCC 700720): rlmE (Q8ZLS7; by sequence model)
- Serratia proteamaculans (strain 568): rlmE (A8G900; by sequence model)
- Shewanella amazonensis (strain ATCC BAA-1098 / SB2B): rlmE (A1S454; by sequence model)
- Shewanella baltica (strain OS155 / ATCC BAA-1091): rlmE (A3D7L4; by sequence model)
- Shewanella baltica (strain OS185): rlmE (A6WRH7; by sequence model)
- Shewanella baltica (strain OS195): rlmE (A9KZX9; by sequence model)
- Shewanella baltica (strain OS223): rlmE (B8E6M4; by sequence model)
- Shewanella denitrificans (strain OS217 / ATCC BAA-1090 / DSM 15013): rlmE (Q12QI9; by sequence model)
- Shewanella frigidimarina (strain NCIMB 400): rlmE (Q086I0; by sequence model)
- Shewanella halifaxensis (strain HAW-EB4): rlmE (B0TQB0; by sequence model)
- Shewanella loihica (strain ATCC BAA-1088 / PV-4): rlmE (A3QGV3; by sequence model)
- Shewanella oneidensis (strain ATCC 700550 / JCM 31522 / CIP 106686 / LMG 19005 / NCIMB 14063 / MR-1): rlmE (Q8EHM3; by sequence model)
- Shewanella pealeana (strain ATCC 700345 / ANG-SQ1): rlmE (A8H748; by sequence model)
- Shewanella piezotolerans (strain WP3 / JCM 13877): rlmE (B8CKG5; by sequence model)
- Shewanella putrefaciens (strain CN-32 / ATCC BAA-453): rlmE (A4Y9C8; by sequence model)
- Shewanella sediminis (strain HAW-EB3): rlmE (A8FYS8; by sequence model)
- Shewanella sp. (strain ANA-3): rlmE (A0KTY8; by sequence model)
- Shewanella sp. (strain MR-4): rlmE (Q0HLG9; by sequence model)
- Shewanella sp. (strain MR-7): rlmE (Q0HXS3; by sequence model)
- Shewanella sp. (strain W3-18-1): rlmE (A1RGW7; by sequence model)
- Shewanella woodyi (strain ATCC 51908 / MS32): rlmE (B1KRR8; by sequence model)
- Shigella boydii serotype 18 (strain CDC 3083-94 / BS512): rlmE (B2U1Z8; by sequence model)
- Shigella boydii serotype 4 (strain Sb227): rlmE (Q31W56; by sequence model)
- Shigella dysenteriae serotype 1 (strain Sd197): rlmE (Q32BF4; by sequence model)
- Shigella flexneri: rlmE (P0C0S0; by sequence model)
- Shigella flexneri serotype 5b (strain 8401): rlmE (Q0T0A5; by sequence model)
- Shigella sonnei (strain Ss046): rlmE (Q3YX62; by sequence model)
- Sinorhizobium fredii (strain NBRC 101917 / NGR234): rlmE (C3MGQ4; by sequence model)
- Sinorhizobium medicae (strain WSM419) (Ensifer medicae): rlmE (A6U6F0; by sequence model)
- Sodalis glossinidius (strain morsitans): rlmE (Q2NW30; by sequence model)
- Sorangium cellulosum (strain So ce56) (Polyangium cellulosum (strain So ce56)): rlmE (A9FQE4; by sequence model)
- Sphingopyxis alaskensis (strain DSM 13593 / LMG 18877 / RB2256) (Sphingomonas alaskensis): rlmE (Q1GPG3; by sequence model)
- Stenotrophomonas maltophilia (strain K279a): rlmE (B2FKA1; by sequence model)
- Stenotrophomonas maltophilia (strain R551-3): rlmE (B4SRA0; by sequence model)
- Stutzerimonas stutzeri (strain A1501) (Pseudomonas stutzeri): rlmE (A4VNP3; by sequence model)
- Syntrophobacter fumaroxidans (strain DSM 10017 / MPOB): rlmE (A0LGZ0; by sequence model)
- Thermoplasma acidophilum (strain ATCC 25905 / DSM 1728 / JCM 9062 / NBRC 15155 / AMRC-C165): rlmE (Q9HIH4; by sequence model)
- Thermoplasma volcanium (strain ATCC 51530 / DSM 4299 / JCM 9571 / NBRC 15438 / GSS1): rlmE (Q97C13; by sequence model)
- Thioalkalivibrio sulfidiphilus (strain HL-EbGR7): rlmE (B8GNX9; by sequence model)
- Thiobacillus denitrificans (strain ATCC 25259 / T1): rlmE (Q3SJR5; by sequence model)
- Tolumonas auensis (strain DSM 9187 / NBRC 110442 / TA 4): rlmE (C4L8Y1; by sequence model)
- Tremblaya princeps: rlmE (Q8KTR0)
- Treponema denticola (strain ATCC 35405 / DSM 14222 / CIP 103919 / JCM 8153 / KCTC 15104): rlmE (Q73L97; by sequence model)
- Treponema pallidum (strain DSM 117211 / Nichols): rlmE (O83687; by sequence model)
- Treponema pallidum subsp. pallidum (strain SS14): rlmE (B2S3S1; by sequence model)
- Variovorax paradoxus (strain S110): rlmE (C5CKU4; by sequence model)
- Verminephrobacter eiseniae (strain EF01-2): rlmE (A1WEE7; by sequence model)
- Vesicomyosocius okutanii subsp. Calyptogena okutanii (strain HA): rlmE (A5CX75; by sequence model)
- Vibrio atlanticus (strain LGP32) (Vibrio splendidus (strain Mel32)): rlmE (B7VJI4; by sequence model)
- Vibrio campbellii (strain ATCC BAA-1116): rlmE (A7MZH4; by sequence model)
- Vibrio cholerae serotype O1 (strain ATCC 39315 / El Tor Inaba N16961): rlmE (Q9KU87; by sequence model)
- Vibrio cholerae serotype O1 (strain ATCC 39541 / Classical Ogawa 395 / O395): rlmE (A5F937; by sequence model)
- Vibrio cholerae serotype O1 (strain M66-2): rlmE (C3LSP1; by sequence model)
- Vibrio parahaemolyticus serotype O3:K6 (strain RIMD 2210633): rlmE (Q87LZ4; by sequence model)
- Vibrio vulnificus (strain CMCP6): rlmE (Q8DBW7; by sequence model)
- Vibrio vulnificus (strain YJ016): rlmE (Q7MI01; by sequence model)
- Wigglesworthia glossinidia brevipalpis: rlmE (Q8D2X0; by sequence model)
- Wolbachia pipientis wMel: rlmE (Q73IS9; by sequence model)
- Wolbachia sp. subsp. Brugia malayi (strain TRS): rlmE (Q5GS59; by sequence model)
- Xanthobacter versatilis: rlmE (A7IDJ5; by sequence model)
- Xanthomonas campestris pv. campestris (strain 8004): rlmE (Q4UTQ4; by sequence model)
- Xanthomonas campestris pv. campestris (strain ATCC 33913 / DSM 3586 / NCPPB 528 / LMG 568 / P 25): rlmE (Q8P9Y1; by sequence model)
- Xanthomonas campestris pv. campestris (strain B100): rlmE (B0RTZ3; by sequence model)
- Xanthomonas citri pv. citri (strain 306): rlmE (Q8PLQ8; by sequence model)
- Xanthomonas euvesicatoria pv. vesicatoria (strain 85-10) (Xanthomonas campestris pv. vesicatoria): rlmE (Q3BUR8; by sequence model)
- Xanthomonas oryzae pv. oryzae (strain KACC10331 / KXO85): rlmE (Q5GYL7; by sequence model)
- Xanthomonas oryzae pv. oryzae (strain MAFF 311018): rlmE (Q2P1M0; by sequence model)
- Xanthomonas oryzae pv. oryzae (strain PXO99A): rlmE (B2SUB8; by sequence model)
- Xylella fastidiosa (strain 9a5c): rlmE (Q9PH52; by sequence model)
- Xylella fastidiosa (strain M12): rlmE (B0U1F2; by sequence model)
- Xylella fastidiosa (strain M23): rlmE (B2I696; by sequence model)
- Xylella fastidiosa (strain Temecula1 / ATCC 700964): rlmE (Q87F66; by sequence model)
- Yersinia enterocolitica serotype O:8 / biotype 1B (strain NCTC 13174 / 8081): rlmE (A1JIW2; by sequence model)
- Yersinia pestis: rlmE (Q8ZBB5; by sequence model)
- Yersinia pestis (strain Pestoides F): rlmE (A4TRJ0; by sequence model)
- Yersinia pestis bv. Antiqua (strain Antiqua): rlmE (Q1CC00; by sequence model)
- Yersinia pestis bv. Antiqua (strain Nepal516): rlmE (Q1CEK6; by sequence model)
- Yersinia pseudotuberculosis serotype I (strain IP32953): rlmE (Q66F67; by sequence model)
- Yersinia pseudotuberculosis serotype IB (strain PB1/+): rlmE (B2K2P8; by sequence model)
- Yersinia pseudotuberculosis serotype O:1b (strain IP 31758): rlmE (A7FMS9; by sequence model)
- Yersinia pseudotuberculosis serotype O:3 (strain YPIII): rlmE (B1JMH7; by sequence model)
- Zymomonas mobilis subsp. mobilis (strain ATCC 31821 / ZM4 / CP4): rlmE (Q5NQH8; by sequence model)

Literature: PMID:10748051, PMID:15375145

Enzyme classification: EC 2.1.1.166, 23S rRNA (uridine(2552)-2'-O)-methyltransferase
Gene Ontology function: GO:0008650 rRNA (uridine-2'-O-ribose)-methyltransferase activity
Cross-references: EcoCyc RXN-11845; MetaCyc RXN-11845
Comment: The 2'-O-methylation takes place at the universally conserved U2552 in the A loop of 23S rRNA.
Rhea entry RHEA:42720. (part 2 of 2)
